Causal activity model. Organism: Saccharomyces cerevisiae S288C.

1. protein serine/threonine kinase activator activity, enabled by DNA2 [direct assay, mutant phenotype: PMID 23355394]
   input: MEC1 [PMID 23355394]
   part of: mitotic DNA replication checkpoint signaling [PMID 23355394]

Gene products: DNA2, MEC1

Model: DNA2 Scer activates MEC1 during replication checkpoint signaling